Relations of Homo sapiens TRPV1 in Comparative Toxicogenomics Database, through Pathway Commons
This database curates links between chemicals and genes. Its gene-to-gene pairs are inferred by rule, often only because both genes are linked to the same chemical, so the cited papers may not show a direct effect.

TRPV1 catalyses a step that precedes the step catalysed by PTH [PMID 11606325, 15891005, 17508023, 19602228]; VDR [PMID 11606325, 15883634, 16048257, 17508023, 19602228].
TRPV1 changes the state of AHR [PMID 18180859, 26599707, 29724254, 32376357]; ALG2 [PMID 11606325, 16597917, 17332266, 17508023, 18997320, 19602228]; ALOX5 [PMID 7577949, 11606325, 16597917, 17332266, 17508023, 19602228]; ALPP [PMID 11606325, 16597917, 16815919, 17332266, 17508023, 19602228]; ANXA5 [PMID 11578147, 11606325, 16076491, 16597917, 17332266, 17508023 and 1 more]; AOC1 [PMID 11606325, 12072962, 16597917, 17332266, 17508023, 19602228]; AR [PMID 12970580, 24555532, 26599707]; AREG [PMID 22820758, 23159501, 23548138, 26599707]; ATF6 [PMID 19675143, 20554909, 26599707]; BAK1 [PMID 26599707, 28189646]; BCL2L1 [PMID 26599707, 28189646]; BID [PMID 11606325, 12576300, 16597917, 17265450, 17332266, 17508023 and 3 more]; CALM1 [PMID 1309948, 2457808, 2844759, 5961668, 6122609, 6218823 and 71 more]; CAPN1 [PMID 11606325, 16597917, 17332266, 17508023, 19602228, 31398423]; CASP1 [PMID 26599707, 28814068, 30878009, 31313453, 31836503, 33159583 and 2 more]; CASP3 [PMID 16946128, 20554909, 26472149, 26599707, 26867688, 27187980 and 10 more]; CASP9 [PMID 19675143, 26599707, 26867688, 32985769, 34718062]; CASR [PMID 11606325, 16597917, 17332266, 17508023, 19602228]; CCL2 [PMID 10359894, 10919993, 17618502, 20026096, 20801209, 21652769 and 4 more]; CCL5 [PMID 10359894, 10919993, 26599707, 32487172]; CDK5R1 [PMID 11606325, 16597917, 17332266, 17508023, 18242949, 19602228]; CDKN2A [PMID 26599707, 31551408]; CP [PMID 11606325, 16597917, 17242517, 17332266, 17508023, 19602228]; CRP [PMID 19675143, 26599707]; CSF2 [PMID 10051702, 10645887, 11694458, 17618502, 19460412, 20801209 and 6 more].
TRPV1 changes the state of CSF3 [PMID 20026096, 26599707]; CXCL1 [PMID 23638009, 25219656, 26599707, 27377055, 28555929, 31822346]; CXCL8 [PMID 10051702, 10359894, 10919993, 15744755, 17450221, 17618502 and 30 more]; CYP1A1 [PMID 18180859, 26599707, 29724254, 32376357]; DNMT1 [PMID 26599707, 31551408]; DNMT3B [PMID 26599707, 31551408]; EIF2A [PMID 17332266]; EP300 [PMID 17395887, 26599707]; EREG [PMID 26599707, 29703138]; ESR1 [PMID 15253042, 26599707]; EZH2 [PMID 26599707, 31551408]; F8 [PMID 11513607, 11606325, 16597917, 17332266, 17508023, 19602228]; FGF2 [PMID 26599707, 31026735]; GABBR1 [PMID 11606325, 15627515, 16597917, 17332266, 17508023, 19602228]; GABBR2 [PMID 11606325, 15627515, 16597917, 17332266, 17508023, 19602228]; GAST [PMID 9277405, 11606325, 16597917, 17332266, 17508023, 19602228]; HSPA1A [PMID 19675143, 26599707]; IFNG [PMID 19159656, 26599707, 28253935, 29202419, 32620109]; IL10 [PMID 17618502, 23638009, 26588473, 26599707, 32620109]; IL13 [PMID 26599707, 32725971, 36549504]; IL17A [PMID 26599707, 31086988, 35670047]; IL18 [PMID 17630318, 26599707]; IL1A [PMID 21818627, 23962744, 26599707, 28341207, 29103985]; IL1B [PMID 11606325, 15744755, 16597917, 17332266, 17508023, 17618502 and 23 more]; IL2 [PMID 11606325, 16597917, 17332266, 17508023, 19602228, 21320518].
TRPV1 changes the state of IL24 [PMID 26599707, 29703138]; IL4 [PMID 19159656, 23618096, 26599707]; IL5 [PMID 26588473, 26599707, 32725971]; IL6 [PMID 11216681, 15744755, 17301066, 17450221, 17618502, 17630318 and 40 more]; IL7 [PMID 20026096, 26599707]; ITGB1BP2 [PMID 11606325, 16597917, 17332266, 17508023, 19602228, 23184943]; ITIH1 [PMID 11606325, 16597917, 16768462, 17332266, 17508023, 19602228]; ITIH2 [PMID 11606325, 16597917, 16768462, 17332266, 17508023, 19602228]; KDM2A [PMID 26599707, 31551408]; LYZ [PMID 26599707, 31301536]; MARCO [PMID 11606325, 16597917, 17332266, 17508023, 18836211, 19602228]; MGP [PMID 11606325, 16597917, 17332266, 17508023, 18369157, 19602228]; MMP1 [PMID 19337515, 26599707, 29731195]; MMP2 [PMID 11606325, 16597917, 17332266, 17508023, 19602228, 22314268 and 3 more]; MMP9 [PMID 11606325, 16597917, 17332266, 17508023, 19602228, 22314268 and 3 more]; MUC5AC [PMID 26599707, 29787794]; NFKB1 [PMID 16890772, 26599707]; NOTCH1 [PMID 26599707, 33159583]; OCLN [PMID 11054866, 11606325, 16597917, 17332266, 17508023, 19602228]; PARP1 [PMID 26599707, 27187980, 35303175]; PCDH19 [PMID 11606325, 16597917, 17332266, 17508023, 18469813, 19602228]; PDGFB [PMID 26599707, 28189646]; PRL [PMID 6197504, 11606325, 16597917, 17332266, 17508023, 19602228]; PRLR [PMID 6197504, 11606325, 16597917, 17332266, 17508023, 19602228]; PTGS2 [PMID 17395887, 26599707].
TRPV1 changes the state of PTK2 [PMID 10640419, 11054866, 11606325, 16597917, 16946128, 17332266 and 10 more]; RELA [PMID 16890772, 21665565, 26599707]; RYR1 [PMID 11606325, 15381065, 15628869, 16597917, 17332266, 17508023 and 1 more]; S100A13 [PMID 11606325, 16597917, 16766622, 17332266, 17508023, 19602228]; S100A2 [PMID 11606325, 16597917, 17239974, 17332266, 17508023, 19602228]; S100A8 [PMID 11606325, 16597917, 17050004, 17332266, 17508023, 19602228]; S100A9 [PMID 11606325, 16597917, 17050004, 17332266, 17508023, 19602228]; SERPINE1 [PMID 20668920]; SOD1 [PMID 11606325, 16597917, 17332266, 17508023, 19602228]; SUGT1 [PMID 11606325, 16597917, 17332266, 17508023, 19602228, 23184943]; TET1 [PMID 26599707, 31551408]; TGFA [PMID 22820758, 24555532, 26599707]; TGFB1 [PMID 11216681, 15744755, 26599707]; TIMP1 [PMID 26599707, 29716632, 31743964]; TJP1 [PMID 11054866, 11606325, 16597917, 17332266, 17508023, 19602228]; TNF [PMID 8886760, 10919993, 15613243, 15744755, 16705808, 17301066 and 26 more]; TNFAIP6 [PMID 11606325, 16597917, 16768462, 17332266, 17508023, 19602228]; TNNC1 [PMID 1309948, 2457808, 2844759, 5961668, 6218823, 8107964 and 56 more]; TSLP [PMID 18049884, 26599707, 31743964]; UMOD [PMID 11606325, 16597917, 17332266, 17508023, 19602228, 35263610]; VEGFA [PMID 17630318, 26599707, 29703138, 31026735]; WNT5A [PMID 11606325, 16597917, 17332266, 17508023, 19602228, 24658506].
TRPV1 controls expression of ATF3 [PMID 17332266]; CCNG2 [PMID 17332266]; DDIT3 [PMID 17332266, 36847817]; EIF2A [PMID 17332266]; GADD45A [PMID 17332266]; HSPA5 [PMID 17332266]; IGF1 [PMID 21310942]; IGF1R [PMID 21310942]; IL6 [PMID 17306835]; MMP9 [PMID 21310942].
TRPV1 controls production of Ca ++ [PMID 16597917, 17332266].
TRPV1 has its expression controlled by IFNG; INS [PMID 28628672]; NOG [PMID 27188386]; TNF.
TRPV1 has its state changed by LEP [PMID 11278420, 16154199, 17459108, 17900568, 18550765, 21981454 and 1 more].
TRPV1 is affected by (-)-epigallocatechin 3-gallate [PMID 22079256]; 3-isobutyl-1-methyl-7H-xanthine [PMID 12886029, 28628672]; 4,4'-sulfonyldiphenol [PMID 28628672, 31601247]; 8-(4-chlorophenylthio)-cAMP [PMID 12886029]; Cannabichromene [PMID 31096838]; Cannabidivarin [PMID 30074247, 31096838]; L-ascorbic acid [PMID 28285367]; N(alpha)-methyl-L-tryptophan [PMID 31054353]; N-oleoyldopamine [PMID 12569099]; Nordihydrocapsaicin; S-(1,2-dichlorovinyl)-L-cysteine [PMID 35811015]; Xenon [PMID 21056583]; aflatoxin B1 [PMID 30157460]; allyl isothiocyanate [PMID 29054683]; amide; anandamide [PMID 11140687, 14504685, 15601931, 17038422, 17913835, 18826653]; antimycin A [PMID 33512557]; aristolochic acid A [PMID 33212167]; aspartame [PMID 17567713, 18804451]; azoxystrobin [PMID 33512557]; benzo[a]pyrene [PMID 26238291, 27901495, 30157460]; benzo[e]pyrene [PMID 30157460]; bisphenol A [PMID 32040846]; calcium dihydroxide [PMID 22083529]; cannabidiol [PMID 11606325, 30074247, 31054246, 31096838].
TRPV1 is affected by cannabidiolic acid [PMID 31096838]; cannabigerol [PMID 31096838]; cannabigerolic acid [PMID 31096838]; capsaicin [PMID 11140687, 11358970, 11606325, 11930156, 12196566, 12569099 and 54 more]; capsazepine [PMID 11278420, 11606325, 12196566, 15363968, 16135784, 17442041 and 6 more]; citric acid [PMID 22566028]; citronellol; colforsin daropate hydrochloride [PMID 12886029, 17913835]; copper(II) sulfate [PMID 17567713, 19549813]; cyclosporin A [PMID 20106945, 25562108]; cytarabine [PMID 18414789]; deguelin [PMID 33512557]; dexamethasone [PMID 28628672]; dorsomorphin [PMID 27188386]; doxorubicin [PMID 28940058, 32289291]; ethylene glycol bis(2-aminoethyl)tetraacetic acid [PMID 11278420]; ethylenediaminetetraacetic acid [PMID 17442041]; etoposide [PMID 29397400]; fenpyroximate [PMID 33512557]; genistein [PMID 22228119]; geraniol; hydrogen peroxide [PMID 20044591, 28285367]; indometacin [PMID 28628672]; ionomycin [PMID 11606325]; iron(2+) sulfate (anhydrous) [PMID 17567713].
TRPV1 is affected by isophorone [PMID 27545873]; ivermectin [PMID 32959892]; leflunomide [PMID 28988120]; lidocaine [PMID 18172555]; lipopolysaccharide [PMID 35811015]; membrane transport modulator [PMID 29658714]; methapyrilene [PMID 30157460]; nitroprusside [PMID 11278420]; nonivamide [PMID 21343315, 22155782, 37989449]; palmitoyl ethanolamide [PMID 31054246]; phenylmethanesulfonyl fluoride [PMID 11278420]; phorbol 13-acetate 12-myristate [PMID 17913835, 36847817]; pinostrobin [PMID 37777166]; potassium chromate [PMID 22079256]; pyrimidifen [PMID 33512557]; quercetin [PMID 19207037, 21632981]; resiniferatoxin; ricinoleic acid; rimonabant [PMID 11278420]; rotenone [PMID 33512557]; ruthenium red [PMID 18230619]; saccharin [PMID 17567713, 18804451]; sodium arsenite [PMID 22083529]; sodium atom [PMID 18230619]; tebufenpyrad [PMID 33512557].
TRPV1 is affected by trichostatin A [PMID 28542535]; valproic acid [PMID 24383497, 26272509, 27188386]; zinc sulfate [PMID 17567713].